Type: protein
Organism: Homo sapiens

Curated causal relations that act on it:
Non-structural protein 10 (Replicase polyprotein 1ab, Severe acute respiratory syndrome-related coronavirus) down-regulates the activity of [this protein] by binding.
  Evidence (PMID 16157265; Homo sapiens): This result suggests that the nsp10 protein could affect the activities of NADH and cytochrome oxidase II via a direct interaction while being involved in viral replication.

Regulated entity: MT-CO2
Identifier: P00403
Protein name: Cytochrome c oxidase subunit 2